Reaction: ATP:undecaprenol phosphotransferase
KEGG reaction R05626

[Equation]
ATP + di-trans,poly-cis-Undecaprenol <=> ADP + di-trans,poly-cis-Undecaprenyl phosphate

[Compounds]
- ATP (C00002, C10H16N5O13P3)
- ADP (C00008, C10H15N5O10P2)
- di-trans,poly-cis-Undecaprenyl phosphate (C17556, C55H91O4P)
- di-trans,poly-cis-Undecaprenol (C17558, C55H90O)

[Substrate-product pairs]
- ATP / ADP (RC00002)
- di-trans,poly-cis-Undecaprenyl phosphate / di-trans,poly-cis-Undecaprenol (RC00017)

[Pathways]
- Peptidoglycan biosynthesis (map00550)

[Enzymes]
- undecaprenol kinase (EC 2.7.1.66)

[Orthologs]
- undecaprenol kinase (dgkA, K00887)

[Cross-references]
- RHEA: 23755 28125
